Pathway figure: Canonical Wnt/Beta-catenin signaling pathway in mouse, rat and human ESC self-renewal
Paper: Molecular basis of embryonic stem cell self-renewal: from signaling pathways to pluripotency network. Guanyi Huang, et al. Cell Mol Life Sci. ;72(9):1741-1757. PMC4809369, F3
Text mining of the figure suggests these Homo sapiens genes: LRP6, LRP5, APC, CTNNB1, CDH1, CDX1, TCF3, LEF1, NANOG, ESRRB, KLF2, CDX2

Caption: Canonical Wnt/β-catenin signaling pathway in mouse, rat and human ESC self-renewal. a The presence of Wnt ligand prevents the formation of intracellular destruction complex (GSK3, CK1, APC and Axin) that phosphorylates β-catenin for its subsequent degradation. Thus, Wnt signaling stabilizes β-catenin and activates β-catenin-mediated transcriptional activation. b The complex role of Wnt/β-catenin signaling in self-renewal: in mouse/rat ESCs, β-catenin primarily supports ground-state pluripotency by removing TCF3-mediated transcription repression; yet in mouse EpiSCs or human ESCs, self-renewal is achieved when β-catenin transcriptional activity is blocked through its sequestration in the cytoplasm
